MNXR153261: coprogen(Fe(III)) reductase

Reaction: FADH2 + 6 H(+) + 2 coprogen = 2 desferricoprogen + FAD + 2 Fe(2+)
Mass and charge balanced.
Compounds:
- FADH2 (MNXM1105762; chebi:58307), C27H33N9O15P2, charge -2, SMILES CC1=CC2=C(C=C1C)N(C[C@H](O)[C@H](O)[C@H](O)COP(=O)([O-])OP(=O)([O-])OC[C@H]1O[C@@H](N3C=NC4=C3N=CN=C4N)[C@H](O)[C@@H]1O)C1=C(N2)C(=O)NC(=O)N1
- H(+) (MNXM1; mnx:PROTON), H, charge 1, SMILES [H+]
- coprogen (MNXM726881; seedM:cpd15437), C35H53FeN6O13, charge 0, SMILES CC(=O)N[C@@H](CCCN([O-])C(=O)/C=C(\C)CCO)C(=O)OCC/C(C)=C/C(=O)N([O-])CCC[C@@H]1NC(=O)[C@H](CCCN([O-])C(=O)/C=C(\C)CCO)NC1=O.[Fe+3]
- desferricoprogen (MNXM1107862; chebi:83125), C35H56N6O13, charge 0, SMILES CC(=O)N[C@@H](CCCN(O)C(=O)/C=C(\C)CCO)C(=O)OCC/C(C)=C/C(=O)N(O)CCC[C@@H]1NC(=O)[C@H](CCCN(O)C(=O)/C=C(\C)CCO)NC1=O
- FAD (MNXM1364149; chebi:57692), C27H33N9O15P2, charge 0, SMILES CC1=CC2=C(C=C1C)N(C[C@H](O)[C@H](O)[C@H](O)COP(=O)(O)OP(=O)(O)OC[C@H]1O[C@@H](N3C=NC4=C3N=CN=C4N)[C@H](O)[C@@H]1O)C1=NC(=O)NC(=O)C1=N2
- Fe(2+) (MNXM1370983; chebi:29033), Fe, charge 2, SMILES [Fe+2]

The same reaction in each source database:
- ModelSEED rxn08247 (coprogen(Fe(III)) reductase; CPGNR1): FADH2 + 2 coprogen = FAD + 2 H+ + 2 Fe+2 + 2 coprogen unloaded (no Fe(III))
